Equation: (R)-N-methylcoclaurine + (S)-N-methylcoclaurine + reduced [NADPH--hemoprotein reductase] + O2 = berbamunine + oxidized [NADPH--hemoprotein reductase] + 2 H2O + H(+)
Left side:
- (R)-N-methylcoclaurine [(R)-N-methylcoclaurinium]: CHEBI:57755; formula C18H22NO3, charge 1; SMILES COc1cc2c(cc1O)[C@@H](Cc1ccc(O)cc1)[NH+](C)CC2
- (S)-N-methylcoclaurine [(S)-N-methylcoclaurinium(1+)]: CHEBI:57993; formula C18H22NO3, charge 1; SMILES COc1cc2c(cc1O)[C@H](Cc1ccc(O)cc1)[NH+](C)CC2
- reduced [NADPH--hemoprotein reductase]: GENERIC:11964; reactive part FMNH2 (CHEBI:57618)
- O2 [dioxygen]: CHEBI:15379; formula O2, charge 0; SMILES O=O
Right side:
- berbamunine [berbamuninium(2+)]: CHEBI:57894; formula C36H42N2O6, charge 2; SMILES COc1cc2c(cc1O)[C@@H](Cc1ccc(O)c(Oc3ccc(C[C@H]4c5cc(O)c(OC)cc5CC[NH+]4C)cc3)c1)[NH+](C)CC2
- oxidized [NADPH--hemoprotein reductase]: GENERIC:11965; reactive part FMN (CHEBI:58210)
- H(+) [hydron]: CHEBI:15378; formula H, charge 1; SMILES [H+]
- 2 x H2O [water]: CHEBI:15377; formula H2O, charge 0; SMILES O
Reaction SMILES (left to right): COC1=CC2=C(C=C1O)[C@@H](CC1=CC=C(O)C=C1)[NH+](C)CC2.COC1=CC2=C(C=C1O)[C@H](CC1=CC=C(O)C=C1)[NH+](C)CC2.CC1=C(C)C=C2C(=C1)NC1=C(NC(=O)NC1=O)N2C[C@H](O)[C@H](O)[C@H](O)COP(=O)([O-])[O-].O=O>>COC1=CC2=C(C=C1O)[C@H](CC1=CC=C(OC3=C(O)C=CC(C[C@@H]4C5=C(/C=C(OC)\C(O)=C/5)CC[NH+]4C)=C3)C=C1)[NH+](C)CC2.CC1=C(C)C=C2C(=C1)/N=C1/C(=O)[N-]C(=O)N=C1N2C[C@H](O)[C@H](O)[C@H](O)COP(=O)([O-])[O-].[H]O[H].[H]O[H].[H+]
Status: approved, chemically balanced.

Enzymes curated in Swiss-Prot (1 proteins, 1 organisms):
- Berberis stolonifera (Barberry): CYP80A1 (P47195; experimental; PMID:8380416)

Literature: PMID:8380416

Enzyme classification: EC 1.14.19.66, berbamunine synthase
Gene Ontology function: GO:0047054 berbamunine synthase activity
Cross-references: MetaCyc 1.1.3.34-RXN; KEGG R04694
Rhea entry RHEA:23576.
